Type: protein
Organism: Homo sapiens

Targets:
[this protein] up-regulates the activity of FOXP2 by binding. PMID 25232744
[this protein] increases the expression of AUTS2 by transcriptional regulation. PMID 20615956
[this protein] represses the expression of FEZF2 by transcriptional regulation. PMID 21228164

Regulator: TBR1
Identifier: Q16650
Protein name: T-box brain protein 1